NrdR regulon
Methylibium petroleiphilum PM1, RegPrecise 3

Biological process: Deoxyribonucleotide biosynthesis
Effector: Deoxyribonucleotides
Regulator family: NrdR
Regulator locus tag: Mpe_A2939
Regulog: NrdR - Comamonadaceae
Regulator type: Transcription factor
Regulation mode: repressor
Size: 4 genes in 2 operons
Method: comparative genomics reconstruction; positions are relative to the first gene's start codon

Regulated operons:
Operon Ajs_0086-nrdG
  Sites: ACACTACCGGTAGTGT at -1880 (score 5.6); CCACTACCGGTAGAGC at -1848 (score 4.4)
  Ajs_0086 (Mpe_A1693): hypothetical protein
  nrdG (Mpe_A1692): Ribonucleotide reductase of class III (anaerobic), activating protein (EC 1.97.1.4)
Operon nrdA-nrdB
  Sites: ACGCTACATATAGTGC at -325 (score 5.6); GCGCTAGATATAGTGT at -294 (score 5.4)
  nrdA (Mpe_A3214): Ribonucleotide reductase of class Ia (aerobic), alpha subunit (EC 1.17.4.1)
  nrdB (Mpe_A3213): Ribonucleotide reductase of class Ia (aerobic), beta subunit (EC 1.17.4.1)
